Regulon: HrcA regulon
Species: Listeria monocytogenes EGD-e
Database: RegPrecise 3
Biological process: Heat shock response
Effector: Heat shock
Regulator family: HrcA
Regulator locus tag: lmo1475
Regulog: HrcA - Listeriaceae
Regulator type: Transcription factor
Regulation mode: repressor
Size: 6 genes in 2 operons
Method: comparative genomics reconstruction; positions are relative to the first gene's start codon

Regulated operons:
- groS-groL. Site: TTAGCACTCTGATGTGTCGAGTGCTAA at -65 (score 7.3). Genes: groS (lmo2069): Heat shock protein 60 family co-chaperone GroES; groL (lmo2068): Heat shock protein 60 family chaperone GroEL.
- hrcA-grpE-dnaK-dnaJ. Site: TTAGCACTTGACGTTATGGAGTGCTAA at -41 (score 7.3). Genes: hrcA (lmo1475): Heat shock response transcriptional regulator HrcA, HrcA family; grpE (lmo1474): Heat shock protein GrpE; dnaK (lmo1473): Chaperone protein DnaK; dnaJ (lmo1472): Chaperone protein DnaJ.
